Data on one enzyme class from the literature (BRENDA)
Reaction: 8-amino-3,8-dideoxy-alpha-D-manno-octulosonate + 2-oxoglutarate = 8-dehydro-3-deoxy-alpha-D-manno-octulosonate + L-glutamate

Gattis, S.G.; Chung, H.S.; Trent, M.S.; Raetz, C.R. The origin of 8-amino-3,8-dideoxy-D-manno-octulosonic acid (Kdo8N) in the lipopolysaccharide of Shewanella oneidensis (2013), J. Biol. Chem., 288, 9216-9225.
Organisms: Shewanella oneidensis, Shewanella oneidensis MR-1 / ATCC 700550
Natural substrates and products: 8-dehydro-3-deoxy-D-manno-octulosonic acid + L-glutamate -> 8-amino-3,8-dideoxy-D-manno-octulosonic acid + 2-oxoglutarate (i.e. Kdo; product: i.e. Kdo8N) [Shewanella oneidensis, Shewanella oneidensis MR-1 / ATCC 700550]
Substrates and products: 8-dehydro-3-deoxy-D-manno-octulosonic acid + L-glutamate -> 8-amino-3,8-dideoxy-D-manno-octulosonic acid + 2-oxoglutarate (i.e. Kdo, direct conversion of Kdo to Kdo8N prior to its incorporation into the Kdo8N-lipid A domain of lipopolysaccharide by a metal-dependent oxidase KdnB, EC 1.1.3.48, followed by a glutamate-dependent aminotransferase KdnA, EC 2.3.1.09, the electron acceptor is molecular oxygen; product: i.e. Kdo8N) [Shewanella oneidensis, Shewanella oneidensis MR-1 / ATCC 700550]; the reaction catalyzed by KdnB, EC 1.1.3.48, is thermodynamically unfavorable and requires the second reaction catalyzed by KdnA to drive product formation, both enzymes are required for product formation. Production of H2O2 when Mn-KdnB and PLP-KdnA are incubated with Kdo and L-Glu [Shewanella oneidensis, Shewanella oneidensis MR-1 / ATCC 700550]
Cofactors: NAD+ and NADP+ are not required for activity [Shewanella oneidensis]; pyridoxal 5'-phosphate (required for activity) [Shewanella oneidensis]
Function: evolution (8-amino-3,8-dideoxy-D-manno-octulosonic acid (Kdo8N) is found exclusively in marine bacteria of the genus Shewanella) [Shewanella oneidensis]; malfunction (creation of an Shewanella oneidensis kdnA/kdnB in-frame deletion strain shows increased sensitivity to the cationic antimicrobial peptide polymyxin as well as bile salts) [Shewanella oneidensis]; metabolism (8-amino-3,8-dideoxy-D-manno-octulosonic acid (Kdo8N) biosynthesis pathway, 8-dehydro-3-deoxy-D-manno-octulosonic acid is directly converted to Kdo8N followed by incorporation into lipid A, overview. The entire gene cluster is required for 8-amino-3,8-dideoxy-D-manno-octulosonic acid (Kdo8N) biosynthesis) [Shewanella oneidensis]; physiological function (the first sugar bridging the hydrophobic lipid A and the polysaccharide domain is 3-deoxy-D-manno-octulosonic acid (Kdo), and thus it is critically important for lipopolysaccharide biosynthesis. KdnA is a pyridoxal 5'-phosphate-dependent aminotransferase that utilizes L-glutamate and may play a role in outer membrane integrity) [Shewanella oneidensis]
Variants: enzyme knockout by in-frame deletion, chromosomal deletion of kdnA/kdnB, overview. The knock-out strain shows increased sensitivity to polymyxin B (3fold) and bile salts (2fold) [Shewanella oneidensis]
pH optimum: 8 (assay at) [Shewanella oneidensis]
Temperature optimum: 37 °C (assay at) [Shewanella oneidensis]
Cloning: gene kdnA, encoded in the Kdo8N biosynthetic cluster, DNA and amino acid sequence determination and analysis, subcloning and expression in Escherichia coli strains EC100D and WBB06 at 37°C, recombinant expression of the gene cluster for 8-amino-3,8-dideoxy-D-manno-octulosonic acid biosynthesis from Shewanella oneidensis in Escherichia coli results in lipid A containing 8-amino-3,8-dideoxy-D-manno-octulosonic acid, and in vitro assays confirm the enzymatic functionality converting 3-deoxy-D-manno-octulosonic acid to 8-amino-3,8-dideoxy-D-manno-octulosonic acid, with incorporation into the Kdo8N-lipid A domain of lipopolysaccharide by a metal-dependent oxidase followed by a glutamate-dependent aminotransferase, recombinant expression of His-tagged enzyme in Escherichia coi strain C41 [Shewanella oneidensis]
Purification: recombinant His-tagged enzyme from Escherichia coi strain C41 by nickel affinity chromatography and dialysis, to homogeneity [Shewanella oneidensis]

Leone, S.; Molinaro, A.; De Castro, C.; Baier, A.; Nazarenko, E.; Lanzetta, R.; Parrilli, M. Absolute configuration of 8-amino-3,8-dideoxyoct-2-ulosonic acid, the chemical hallmark of lipopolysaccharides of the genus Shewanella (2007), J. Nat. Prod., 70, 1624-1627.
Organisms: Shewanella japonica, Shewanella japonica KMM 3772
Natural substrates and products: 8-dehydro-3-deoxy-D-manno-octulosonic acid + L-glutamate -> 8-amino-3,8-dideoxy-D-manno-octulosonic acid + 2-oxoglutarate (i.e. Kdo; product: i.e. Kdo8N) [Shewanella japonica, Shewanella japonica KMM 3772]
Substrates and products: 8-dehydro-3-deoxy-D-manno-octulosonic acid + L-glutamate -> 8-amino-3,8-dideoxy-D-manno-octulosonic acid + 2-oxoglutarate (i.e. Kdo; product: i.e. Kdo8N, the D-manno-configuration of the monosaccharide is determined by Mosher ester method, absolute configuration is 4R,5R,6R,7R, NMR spectrometry, overview) [Shewanella japonica, Shewanella japonica KMM 3772]
Function: metabolism (typical LPS architecture is organized into three distinct regions, termed lipid A, core, and O-chain, respectively, each characterized by its own structure, biosynthesis, and function. The connection between the lipid A and the core oligosaccharide is held by a characteristic monosaccharide, 3-deoxy-D-manno-oct-2-ulosonic acid, i.e. Kdo) [Shewanella japonica]

Zachman-Brockmeyer, T.R.; Thoden, J.B.; Holden, H.M. Structures of KdnB and KdnA from Shewanella oneidensis: Key enzymes in the formation of 8-amino-3,8-dideoxy-D-manno-octulosonic acid (2016), Biochemistry, 55, 4485-4494.
Organisms: Shewanella oneidensis, Shewanella oneidensis MR-1 / ATCC 700550
Cofactors: pyridoxal 5'-phosphate [Shewanella oneidensis]
Crystal structure: structure of KdnA, trapped in the presence of the external aldimine with pyridoxal 5'-phosphate and glutamate, to 2.15 A resolution. KdnA adopts the classical aspartate aminotransferase fold. Residue Lys 186 forms an internal aldimine with the cofactor [Shewanella oneidensis]

Enzyme: EC 2.6.1.109: 8-amino-3,8-dideoxy-alpha-D-manno-octulosonate transaminase.
Class: Transferases > Transferring nitrogenous groups > Transaminases
Synonyms: kdnA
BRENDA pathways: CMP-KDO biosynthesis
MetaCyc pathways: CMP-8-amino-3,8-dideoxy-D-manno-octulosonate biosynthesis
Gattis 2013, Protein: kdnA (Q8EEB1) (gene kdnA or SO_2476) [Shewanella oneidensis, Shewanella oneidensis MR-1 / ATCC 700550]
Gattis 2013, Names used: kdnA [Shewanella oneidensis]
Zachman-Brockmeyer 2016, Protein: kdnA (Q8EEB1) [Shewanella oneidensis, Shewanella oneidensis MR-1 / ATCC 700550]
Zachman-Brockmeyer 2016, Names used: kdnA [Shewanella oneidensis]